A human disease entry

Genes
* GLS (glutaminase)

Pathways
* Glutamatergic synapse (hsa04724)
* GABAergic synapse (hsa04727)
* Neuroactive ligand signaling (hsa04082)

Networks
* Neuroactive ligand signaling (nt06544)

The disease described above: Global developmental delay, progressive ataxia, and elevated glutamine
KEGG disease H02846
Category: Inherited metabolic disorder

Global developmental delay, progressive ataxia, and elevated glutamine (GDPAG) is an inborn error of metabolism caused by an expansion of a GCA-repeat tract in the 5' untranslated region of the gene encoding glutaminase (GLS). The expansion of GLS results in reduced expression and glutaminase deficiency.

Classification
* Human diseases in ICD-11 classification > 05 Endocrine, nutritional or metabolic diseases > Metabolic disorders > Inborn errors of metabolism > 5C50  Inborn errors of amino acid or other organic acid metabolism
* Pathway-based classification of diseases > Signal transduction > nt06544  Neuroactive ligand signaling

Cross-references
* ICD-11: 5C50.Y
* OMIM: 618412

References
* van Kuilenburg ABP et al. Glutaminase Deficiency Caused by Short Tandem Repeat Expansion in GLS. N Engl J Med 380:1433-1441 (2019) doi:10.1056/NEJMoa1806627
